Organism: Oceanobacillus iheyensis (strain DSM 14371 / CIP 107618 / JCM 11309 / KCTC 3954 / HTE831)

Sub-pathway: acetyl-CoA from acetate
Step 1 of 2: Acetate kinase, gene ackA (OB2191), UniProt Q8EPB9, EC 2.7.2.1
  acetate + ATP = acetyl phosphate + ADP [RHEA:11352]
  Cofactors: Mg(2+), Mn(2+)
  Location: Cytoplasm
  Evidence for the pathway: by sequence model

Pathway: acetyl-CoA biosynthesis (metabolic intermediate biosynthesis) in Oceanobacillus iheyensis (strain DSM 14371 / CIP 107618 / JCM 11309 / KCTC 3954 / HTE831).
